Drosophila Notch signaling pathway ( Notch signaling pathway Diagram )

Organism: Drosophila melanogaster
Source: INOH (Pathway Commons 12) P166; GO: Notch signaling pathway (GO:0007219)

Contains the pathways:
- Notch secretory pathway (Drosophila) ( Notch signaling pathway Diagram ) (followed by: ; )

Evidence (PubMed): 10221902, 14973298, 14986688, 15288257

Steps in order:

Reaction 1: Binding
Equation: Notch {form 1} [plasma membrane (integral to plasma membrane)] + Delta [plasma membrane (integral to plasma membrane)] -> Delta:Notch [plasma membrane]
Where:
  Notch {form 1} = complex of NTM, NECD
  Delta:Notch = complex of Delta, Notch {form 2}
  Notch {form 2} = complex of NECD, NTM {cleavage site}
Evidence (PubMed): 10221902, 14986688, 15108805
Followed by: step 2

Reaction 2: Cleavage
Equation: NTM {cleavage site} [plasma membrane (integral to plasma membrane)] -> Delta:NECD:NTMpeptide [plasma membrane] + NEXT {cleavage site} [plasma membrane (integral to plasma membrane)]
Catalyst: Kuzbanian [plasma membrane (integral to plasma membrane)]
Where:
  Delta:NECD:NTMpeptide = complex of NECD:NTMpeptide, Delta
  NECD:NTMpeptide = complex of NTMpeptide, NECD
Evidence (PubMed): 14973298, 11799064, 14986688, 12651094
Followed by: step 5

Reaction 3: Binding
Equation: Notch {form 1} [plasma membrane (integral to plasma membrane)] + Serrate [plasma membrane (integral to plasma membrane)] -> Serrate:Notch [plasma membrane]
Where:
  Serrate:Notch = complex of Serrate, Notch {form 2}
Evidence (PubMed): 10221902, 14986688, 15108805
Followed by: step 4

Reaction 4: Cleavage
Equation: NTM {cleavage site} [plasma membrane (integral to plasma membrane)] -> Serrate:NECD:NTMpeptide [plasma membrane] + NEXT {cleavage site} [plasma membrane (integral to plasma membrane)]
Catalyst: Kuzbanian [plasma membrane (integral to plasma membrane)]
Where:
  Serrate:NECD:NTMpeptide = complex of NECD:NTMpeptide, Serrate
Evidence (PubMed): 14973298, 11799064, 14986688, 12651094
Followed by: step 5

Reaction 5: Cleavage
Equation: NEXT {cleavage site} [plasma membrane (integral to plasma membrane)] -> NICD [plasma membrane (extrinsic to internal side of plasma membrane)] + Nbeta [plasma membrane (extrinsic to external side of plasma membrane)]
Catalyst: presenilin [plasma membrane (integral to plasma membrane)]
Where:
  presenilin: any of PSEN1, PSEN2
Evidence (PubMed): 15288257, 14986688, 14973298, 12651094
Followed by: step 6

Reaction 6: Translocation
Equation: NICD [plasma membrane (extrinsic to internal side of plasma membrane)] -> NICD [nucleus]
Evidence (PubMed): 14973298, 14986688, 15288257
Followed by: step 7

Reaction 7: Binding
Equation: Su(H) + NICD -> NICD:Su(H)
Location: nucleus
Where:
  NICD:Su(H) = complex of NICD, Su(H)
Evidence (PubMed): 14973298, 14986688, 11112321, 15288257
Followed by: step 8

Reaction 8: Binding
Equation: mastermind (mam) + p300 + NICD:Su(H) -> NICD:Su(H):CoA
Location: nucleus
Where:
  p300: any of EP300, CREBBP
  NICD:Su(H):CoA = complex of mastermind (mam), p300, NICD:Su(H)
Evidence (PubMed): 11112321, 15288257, 14973298
Followed by: step 9

Reaction 9: Binding
Equation: NICD:Su(H):CoA + regulatory region of E(Spl) gene (IMR_0001981) -> NICD:Su(H):CoA:DNA
Location: nucleus
Where:
  NICD:Su(H):CoA:DNA = complex of E(Spl) gene, NICD:Su(H):CoA
  E(Spl) gene = complex of coding region of E(spl) gene (IMR_0003029), regulatory region of E(Spl) gene (IMR_0001981)
Evidence (PubMed): 11112321, 15288257, 14973298
Followed by: step 10

Reaction 10: Transcription
Template: coding region of E(spl) gene (IMR_0003029)
Product: transcript (IGS_0000037) (RNA)
Location: nucleus
Evidence (PubMed): 11112321, 15288257, 14973298

Participating genes (sub-pathways included) (6): Delta, N, Ser, Su(H), kuz, mam
Homo sapiens genes: CREBBP, EP300, FURIN, IGS_0000037, IMR_0001981, IMR_0003029, PSEN1, PSEN2